acetyl methyl tetramethyl tetralin
Xenopus laevis, Comparative Toxicogenomics Database, MeSH C033116

Interactions in context:
- acetyl methyl tetramethyl tetralin inhibits the reaction [[6-fluorotestosterone co-treated with Norgestrel] binds to and results in increased activity of AR.L protein] (PMID 33049310)
- acetyl methyl tetramethyl tetralin binds to and results in decreased activity of ESR1.L protein (PMID 33049310)
- acetyl methyl tetramethyl tetralin binds to and results in decreased activity of ESR2.L protein (PMID 33049310)
